2-hydroxy-5-methoxy-3-[(Z,Z)-8',11',14'-pentadecatriene]-p-benzoquinone (cpd22620) in ModelSEED biochemistry

formula C22H29O4, charge -1, mass 358.0; SMILES C=CC/C=C\C/C=C\CCCCCCCC1=C([O-])C(=O)C=C(OC)C1=O; InChIKey FGWRUVXUQWGLOX-AFJQJTPPSA-M

Synonyms: sorgoleone

MetaCyc CPD-10259

Formed in:
- dihydrosorgoleone => 2 H+ + 2-hydroxy-5-methoxy-3-[(Z,Z)-8',11',14'-pentadecatriene]-p-benzoquinone (rxn25708)
- O2 + dihydrosorgoleone => H2O + H+ + 2-hydroxy-5-methoxy-3-[(Z,Z)-8',11',14'-pentadecatriene]-p-benzoquinone (rxn41680)